MNXR106457: trithionate,NAD+ oxidoreductase

Reaction: NADH + 5 H(+) + 3 sulfite = trithionate + NAD(+) + 3 H2O
Mass and charge balanced.
Compounds:
- NADH (MNXM10; chebi:57945), C21H27N7O14P2, charge -2, SMILES NC(=O)C1=CN([C@@H]2O[C@H](COP(=O)([O-])OP(=O)([O-])OC[C@H]3O[C@@H](N4C=NC5=C4N=CN=C5N)[C@H](O)[C@@H]3O)[C@@H](O)[C@H]2O)C=CC1
- H(+) (MNXM1; mnx:PROTON), H, charge 1, SMILES [H+]
- sulfite (MNXM726339; chebi:17359), O3S, charge -2, SMILES O=S([O-])[O-]
- trithionate (MNXM1871; chebi:15987), O6S3, charge -2, SMILES O=S(=O)([O-])SS(=O)(=O)[O-]
- NAD(+) (MNXM8; chebi:57540), C21H26N7O14P2, charge -1, SMILES NC(=O)C1=CC=C[N+]([C@@H]2O[C@H](COP(=O)([O-])OP(=O)([O-])OC[C@H]3O[C@@H](N4C=NC5=C4N=CN=C5N)[C@H](O)[C@@H]3O)[C@@H](O)[C@H]2O)=C1
- H2O (WATER; mnx:WATER), H2O, charge 0, SMILES [H]O[H]
EC numbers: 1.8.1.22 (dissimilatory sulfite reductase)

The same reaction in each source database:
- KEGG R00295 (trithionate,NAD+ oxidoreductase): Trithionate + HO- + NAD+ + 2 H2O <=> 3 HSO3- + NADH + H+
